Pathway figure: IDO in the Tumor Microenvironment: Inflammation, Counter-regulation and Tolerance
Paper: IDO in the Tumor Microenvironment: Inflammation, Counter-regulation and Tolerance. David H. Munn, et al. Trends Immunol. ;37(3):193-207. PMC4916957, F3

Caption: Tumor cells undergo a wave of cell death in response to chemotherapy, radiation or immunotherapy (e.g., T cell adoptive transfer, or other immunotherapy that activates cytotoxic T cells, CTLs). Some of the tumor cells may die via an immunogenic pathway that releases pro-inflammatory mediators such as HMGB1, ATP and STING. This immunogenic cell death has the potential to trigger inflammation, immunogenic cross-presentation of tumor antigens, and robust T cell activation. However, some fraction of the tumor cells also likely die by classical apoptosis, with consequent induction of immunosuppressive pathways such as TGFβ, IDO and IDO-induced pten-Treg activation. Unless the pro-inflammatory signals are very strong, these immunosuppressive signals (particularly activation of the potent pten-Tregs) are likely to be dominant. Thus, the net outcome of tumor cell death is often immune suppression and tolerance. Underneath, however, the immunogenic cell death may still be present, and available to drive anti-tumor immune responses if the dominant suppression is blocked.
